Organism: Orientia tsutsugamushi (strain Boryong) (Rickettsia tsutsugamushi)

Sub-pathway: coproporphyrinogen-III from 5-aminolevulinate
Step 2 of 4: Porphobilinogen deaminase, gene hemC (OTBS_0843), UniProt A5CDH4, EC 2.5.1.61
  4 porphobilinogen + H2O = hydroxymethylbilane + 4 NH4(+) [RHEA:13185]
  Cofactors: dipyrromethane
  Function: Tetrapolymerization of the monopyrrole PBG into the hydroxymethylbilane pre-uroporphyrinogen in several discrete steps.
  Evidence for the pathway: by sequence model
Step 4 of 4: Uroporphyrinogen decarboxylase, gene hemE (OTBS_1010), UniProt A5CDS4, EC 4.1.1.37
  uroporphyrinogen III + 4 H(+) = coproporphyrinogen III + 4 CO2 [RHEA:19865]
  Location: Cytoplasm
  Function: Catalyzes the decarboxylation of four acetate groups of uroporphyrinogen-III to yield coproporphyrinogen-III.
  Evidence for the pathway: by sequence model

Pathway: protoporphyrin-IX biosynthesis (porphyrin-containing compound metabolism) in Orientia tsutsugamushi (strain Boryong) (Rickettsia tsutsugamushi).
